Pathway figure: Interferon-Gamma-induced glial cell activation by transforming growth factor B1: A role for STAT1 and MAPK pathways
Paper: Modulation of interferon-γ-induced glial cell activation by transforming growth factor β1: A role for STAT1 and MAPK pathways. Rodrigo Herrera-Molina, et al. J Neurochem. ;123(1):113-123. PMC3438338, F7
Text mining of the figure suggests these Homo sapiens genes: TGFB1, GRB2, JAK1, JAK2, TRAF6, STAT1
Text mining of the figure suggests these Mus musculus genes: Tgfb1, Grb2, Jak1, Jak2, Traf6, Stat1

Caption: Working network obtained according to Ingenuity data base (www.Ingenuity.com) as indicated in Methods. IFNγ activates JAK-STAT1 pathway, increasing pSTAT1tyr, pERKs and to a lesser extent pP38 levels. Active MAPKs potentiates STAT1 activation by phosphorylation in a serine residue. Glial cells respond to IFNγ stimulation by increasing their production of radical species, i.e. by transcriptional up-regulation of iNOS. TGFβ1 is also able to activate MAPKs. Particularly, TGFβ1 can produce recruitment of TRAF6 () to activate P38 and regulate MKP-1 expression (reviewed by ). Our results show that, particularly in microglial cell, TGFβ1 inhibits IFNγ-induced STAT1 activation and iNOS expression via a MKP-1-mediated inhibition of ERK1/2. MKP-1 may also modulate the ERK1/2-promoted superoxide production.
